Impairment of T-cell dependent antibody response
Key event 1719, AOP-Wiki

Level of organisation: Individual
Component: process T cell activation involved in immune response (GO:0002286), action decreased
Upstream events: Suppression of IL-4 production
Taxa (evidence): Homo sapiens (high), Mus musculus (high)
Life stages: All life stages (high)
Sex: Unspecific (high)

Part of:
- Inhibition of JAK3 leading to impairment of T-Cell Dependent Antibody Response (AOP 315, as adverse outcome)

How it works:
The production of antibodies to T cell-dependent antigens is a coordinated process involving B cells, antigen-presenting cells, and T cell derived cytokines. The B cells are stimulated to proliferate and differentiate. The TDAR might be altered if any of these cell populations are affected.
IL-2 and IL-4 are produced and secreted by helper T cells. Both are important in the development of TDAR. IL-4 affects maturation and class switching of B cells as well as proliferation. Both events induce and enhance TDAR. IL-2 promotes differentiation of B cells, which stimulates differentiation of activated T cells to Th2 cells. The suppressed production of IL-2 and IL-4 impairs TDAR (Justiz Vaillant and Qurie 2020).
A mutant form of human IL-4, in which the tyrosine residue at position 124 is replaced by aspartic acid (hIL-4Y124D), was reported to specifically block IL-4 and IL-13-induced proliferation of B cells. In addition, hIL-4Y124D also strongly inhibited both IL-4- or IL-13-induced IgG4 and IgE synthesis in cultures of PBMCs, or highly purified sIgD+ B cells cultured in the presence of anti-CD40 monoclonal antibodies. IL-4 may be necessary to produce antibodies and to proliferate in B cells. The mutation of IL-4 may impair TDAR (Aversa, et al. 1993).
IL-4 stimulates B cells to proliferate, switch immunoglobulin classes, and differentiate to plasma and memory cells. Suppressing the production of these B cell related cytokines appears to impair TDAR, as evident from the results of FK506 treatment (Heidt, et al. 2010).
STAT5 is able to inhibit peroxisome proliferator activated receptor (PPAR)-regulated gene transcription. Conversely, ligand-activated PPAR can inhibit STAT5-regulated transcription. As a peroxisome proliferator, perfluorooctanoic acid (PFOA) induces PPARs. The suppression of TDAR has been observed with a no observable effect level (NOEL) of 1.88 mg/kg/d and lowest observed adverse effect level (LOEL) of 3.75 mg/kg/d for PFOA administered in drinking water over 15 days (Dewitt, et al. 2008). The increase in PPAR expression induced by PFOA may inhibit STAT5-regulated transcription, which is important for IL-4 production in TDAR.

How it is measured or detected:
TDAR can be examined in vivo and in vitro. In vivo studies of antigen-specific antibodies are usually performed by measuring serum antibody levels with ELISA (Onda, et al. 2014) or with a plaque-forming cell (PFC) assay.
To assess keyhole limpet hemocyanin (KLH) antigen-specific T cell proliferation, 1 × 105 CD4+ T cells were co-cultured with 2 × 105 autologous PBMCs in 96-well plates in the presence of KLH. Cells were cultured for 5 or 7 days before being pulsed with 0.5 μCi 3[H]-thymidine (PerkinElmer) for 18 h. The cells were harvested using a 96-well cell FilterMate harvester. 3[H]-thymidine incorporation in CD4+ T cell response to biopharmaceuticals was measured by liquid scintillation counting using a TopCount NXT (Schultz, et al. 2017).
In another in vivo study, rats were repeatedly administered FK506 orally for 4 weeks and immunized with KLH. Rat serum was examined for T cell dependent, antigen-specific IgM and IgG levels by ELISA (Ulrich, et al. 2004).
Other authors repeatedly administered CNIs, including FK506 and CsA, to mice orally for 4 days and immunized with sheep red blood cells (SRBCs). Spleen cells were examined using a PFC assay (Kino, et al. 1987). Antigen-specific plaque-forming splenocytes were reduced at doses of 3.2, 10, 32, and 100 mg/kg of FK506 or 32 and 100 mg/kg CsA.
In another study, cynomolgus monkeys received 50 mg/kg CsA twice a day via oral gavage (10 h apart) for 23 days and were immunized with SRBCs. Serum was examined for anti-SRBC IgM and IgG levels using an ELISA specific for SRBC antigen (Gaida, et al. 2015).
In the final in vivo study cited here, mice were exposed to a single pharyngeal aspiration of 1,2:5,6-Dibenzanthracene, after which the supernatants of splenocytes were cultured for 24 h in the presence of lipopolysaccharide and assayed using a mouse IgM or IgG matched pairs antibody kit (Smith, et al. 2010).
For in vitro studies, total IgM and IgG levels in culture supernatants are often measured after polyclonal T cell activation rather than after antigen stimulation in immune cell cultures.
In one study, T and B cells isolated from human PBMCs were co-cultured with CNIs for 9 days in the presence of polyclonal T cell stimulation. The supernatants were examined for IgM and IgG levels by ELISA. Treatment with FK506 or CsA reduced the levels of IgM and IgG at concentrations of 0.3 and 1.0 ng/mL (0.37 and 1.24 nM) or 50 and 100 ng/mL (41.6 and 83.2 nM), respectively (Heidt, et al. 2010).
In another study, SKW6.4 IL-6-dependent IgM-secreting human B cells were cultured for 4 days with anti-CD3/CD28 antibody-stimulated PBMC culture supernatant. IgM produced in the culture supernatants was measured by ELISA. FK506 or CsA reduced the levels of IgM at concentrations of 0.01 to 100 ng/mL or 0.1 to 1000 ng/mL (Sakuma, et al. 2001).

Taxonomic applicability:
CNI-induced impairment of TDAR has been demonstrated in rodent studies. In one study, oral administration of FK506 or CsA to mice for 4 days impaired the response of PFC in splenocytes after intravenous immunization with sheep erythrocytes (Kino, et al. 1987). Likewise, oral administration of FK506 to rats over a 4-week period reduced the production of both anti-KLH-IgG and IgM after subcutaneous immunization with KLH (Ulrich, et al. 2004). Other authors described that treatment with CsA at 50 mg/kg BID via oral gavage in cynomolgus monkeys resulted in reduction of serum SRBC-specific IgM and IgG (Gaida, et al. 2015). As for humans, in vitro experiments showed that treatment with FK506 or CsA of PBMCs from blood bank donors suppressed the production of IgM and IgG specific to T cell dependent antigens (Heidt, et al. 2010). In SKW6.4 cells (IL-6 dependent, IgM-secreting, human B cell line) cultures, FK506 or CsA suppressed the production of IgM in the presence of T cell activation (Sakuma, et al. 2001). Considering that FK506 and CsA reduce T cell derived IL-2, these findings strongly suggest that impairment of TDAR following reduced production of IL-2 occurs at least in common among humans, monkeys, and rodents.
Yang et al. (2002b) exposed male C57BL/6 mice to a single concentration (0.02%) of PFOA in the diet for 16 days. TDAR was measured after inoculating PFOA-treated mice with horse red blood cells intravenously on day 10; serum levels of horse red blood cell-specific IgM and IgG in response to the immunization were significantly decreased (Yang, et al. 2002).
The suppression of TDAR in adult C57BL/6 female mice has been observed in several studies. NOEL of 1.88 mg/kg/d and LOEL of 3.75 mg/kg/d were identified for PFOA administered in drinking water for over 15 days (Dewitt, et al. 2008).
The suppression of TDAR in adrenalectomized or sham-operated C57BL/6N female mice was observed when PFOA was provided in drinking water for 10 days at doses of 0, 3.75, 7.5, or 15 mg/kg/d. TDAR was determined as the primary antibody response to the T cell dependent antigen in SRBCs. The day after exposure ended, SRBCs were introduced intravenously and SRBC-specific IgM was measured 5 days later (DeWitt, et al. 2009).

References:
Aversa G, Punnonen J, Cocks BG, de Waal Malefyt R, Vega F, Jr., Zurawski SM, Zurawski G, de Vries JE. 1993. An interleukin 4 (IL-4) mutant protein inhibits both IL-4 or IL-13-induced human immunoglobulin G4 (IgG4) and IgE synthesis and B cell proliferation: support for a common component shared by IL-4 and IL-13 receptors. J Exp Med 178:2213-2218. DOI: 10.1084/jem.178.6.2213.
Dewitt JC, Copeland CB, Strynar MJ, Luebke RW. 2008. Perfluorooctanoic acid-induced immunomodulation in adult C57BL/6J or C57BL/6N female mice. Environ Health Perspect 116:644-650. DOI: 10.1289/ehp.10896.
DeWitt JC, Shnyra A, Badr MZ, Loveless SE, Hoban D, Frame SR, Cunard R, Anderson SE, Meade BJ, Peden-Adams MM, Luebke RW, Luster MI. 2009. Immunotoxicity of perfluorooctanoic acid and perfluorooctane sulfonate and the role of peroxisome proliferator-activated receptor alpha. Crit Rev Toxicol 39:76-94. DOI: 10.1080/10408440802209804.
Gaida K, Salimi-Moosavi H, Subramanian R, Almon V, Knize A, Zhang M, Lin FF, Nguyen HQ, Zhou L, Sullivan JK, Wong M, McBride HJ. 2015. Inhibition of CRAC with a human anti-ORAI1 monoclonal antibody inhibits T-cell-derived cytokine production but fails to inhibit a T-cell-dependent antibody response in the cynomolgus monkey. J Immunotoxicol 12:164-173. DOI: 10.3109/1547691X.2014.915897.
Heidt S, Roelen DL, Eijsink C, Eikmans M, van Kooten C, Claas FH, Mulder A. 2010. Calcineurin inhibitors affect B cell antibody responses indirectly by interfering with T cell help. Clin Exp Immunol 159:199-207. DOI: 10.1111/j.1365-2249.2009.04051.x.
Justiz Vaillant AA, Qurie A. 2020. Interleukin. In StatPearls: Treasure Island (FL)
Kino T, Hatanaka H, Hashimoto M, Nishiyama M, Goto T, Okuhara M, Kohsaka M, Aoki H, Imanaka H. 1987. FK-506, a novel immunosuppressant isolated from a Streptomyces. I. Fermentation, isolation, and physico-chemical and biological characteristics. J Antibiot (Tokyo) 40:1249-1255. DOI: 10.7164/antibiotics.40.1249.
Onda M, Ghoreschi K, Steward-Tharp S, Thomas C, O'Shea JJ, Pastan IH, FitzGerald DJ. 2014. Tofacitinib suppresses antibody responses to protein therapeutics in murine hosts. J Immunol 193:48-55. DOI: 10.4049/jimmunol.1400063.
Sakuma S, Kato Y, Nishigaki F, Magari K, Miyata S, Ohkubo Y, Goto T. 2001. Effects of FK506 and other immunosuppressive anti-rheumatic agents on T cell activation mediated IL-6 and IgM production in vitro. Int Immunopharmacol 1:749-757.
Schultz HS, Reedtz-Runge SL, Backstrom BT, Lamberth K, Pedersen CR, Kvarnhammar AM, consortium A. 2017. Quantitative analysis of the CD4+ T cell response to therapeutic antibodies in healthy donors using a novel T cell:PBMC assay. PLoS One 12:e0178544. DOI: 10.1371/journal.pone.0178544.
Smith DC, Smith MJ, White KL. 2010. Systemic immunosuppression following a single pharyngeal aspiration of 1,2:5,6-dibenzanthracene in female B6C3F1 mice. J Immunotoxicol 7:219-231. DOI: 10.3109/1547691X.2010.487193.
Ulrich P, Paul G, Perentes E, Mahl A, Roman D. 2004. Validation of immune function testing during a 4-week oral toxicity study with FK506. Toxicol Lett 149:123-131. DOI: 10.1016/j.toxlet.2003.12.069.
Yang Q, Abedi-Valugerdi M, Xie Y, Zhao XY, Moller G, Nelson BD, DePierre JW. 2002. Potent suppression of the adaptive immune response in mice upon dietary exposure to the potent peroxisome proliferator, perfluorooctanoic acid. Int Immunopharmacol 2:389-397. DOI: 10.1016/s1567-5769(01)00164-3.